Relations of Homo sapiens DAG1 in Comparative Toxicogenomics Database, through Pathway Commons
Pathway Commons computed the links between genes from records about chemicals. Many just mean that two genes share a chemical or a treatment in the cited papers.

DAG1 has its expression controlled by NOG [PMID 27188386]; TGFB1 [PMID 30165855].
DAG1 is affected by 17beta-estradiol [PMID 30165855]; 2,3,7,8-tetrachlorodibenzodioxine [PMID 11007951, 33387578]; 2-methylcholine [PMID 21179406]; Aflatoxin B2 alpha [PMID 30157460]; Arsenic Trioxide [PMID 15894607]; Bisphenol B [PMID 34186270]; Copper [PMID 24690739]; Delta(9)-tetrahydrocannabinol [PMID 29691375]; FR900359 [PMID 37730182]; LY294002 [PMID 12710931]; N(alpha)-methyl-L-tryptophan [PMID 31054353]; N-methyl-4-phenylpyridinium; Resveratrol [PMID 18089832]; Silver [PMID 26551752, 27131904]; acrolein [PMID 32699268]; aflatoxin B1 [PMID 30157460]; all-trans-retinoic acid [PMID 15894607, 17045167]; alpha-pinene [PMID 32699268]; antimycin A [PMID 33512557]; benzo[a]pyrene [PMID 27901495, 30157460, 33278487]; benzo[e]pyrene [PMID 30157460]; bisphenol F [PMID 34186270]; cadmium atom [PMID 24376830, 35301059]; carbamazepine [PMID 25979313]; cobalt dichloride [PMID 19376846].
DAG1 is affected by cycloheximide [PMID 11007951]; cyclosporin A [PMID 20106945, 25562108]; dicrotophos [PMID 28302478]; disulfiram [PMID 24690739]; dorsomorphin [PMID 27188386]; ethanol [PMID 29432896]; ivermectin [PMID 32959892]; methapyrilene [PMID 30157460]; oxaliplatin [PMID 17762391]; ozone [PMID 32699268]; paracetamol [PMID 22230336]; perfluorooctanoic acid [PMID 26879310]; potassium dichromate [PMID 23718831]; raloxifene hydrochloride [PMID 16497877]; sarin [PMID 19522546]; silicon dioxide [PMID 25351596]; sodium arsenite [PMID 34032870]; tamoxifen [PMID 15604281]; trichostatin A [PMID 26272509, 27188386]; valproic acid [PMID 23179753, 25979313, 26272509, 27188386, 29154799]; volatile organic compound [PMID 32699268].